Reaction: dTDP-4-amino-4,6-dideoxy-alpha-D-glucose (MNXM114266) + a reduced ferredoxin [iron-sulfur] cluster (MNXM169) + O2 (MNXM735438) = dTDP-4-hydroxyamino-4,6-dideoxy-alpha-D-glucose (MNXM164747) + an oxidized ferredoxin [iron-sulfur] cluster (MNXM178) + H2O (WATER)
Not balanced or not checked.
Compounds:
- dTDP-4-amino-4,6-dideoxy-alpha-D-glucose (MNXM114266; chebi:68501), C16H26N3O14P2, charge -1, SMILES CC1=CN([C@H]2C[C@H](O)[C@@H](COP(=O)([O-])OP(=O)([O-])O[C@H]3O[C@H](C)[C@@H]([NH3+])[C@H](O)[C@H]3O)O2)C(=O)NC1=O
- a reduced ferredoxin [iron-sulfur] cluster (MNXM169; metacycM:Reduced-ferredoxins), Fe2S2*8, charge 1, SMILES [*][*][Fe+2]1([*][*])[S-2][Fe+3]([*][*])([*][*])[S-2]1
- O2 (MNXM735438; chebi:15379), O2, charge 0, SMILES O=O
- dTDP-4-hydroxyamino-4,6-dideoxy-alpha-D-glucose (MNXM164747; chebi:192479), C16H27N3O15P2, charge 0, SMILES CC1=CN([C@H]2C[C@H](O)[C@@H](COP(=O)(O)OP(=O)(O)O[C@H]3O[C@H](C)[C@@H](NO)[C@H](O)[C@H]3O)O2)C(=O)NC1=O
- an oxidized ferredoxin [iron-sulfur] cluster (MNXM178; metacycM:Oxidized-ferredoxins), Fe2S2*8, charge 2, SMILES [*][*][Fe+3]1([*][*])[S-2][Fe+3]([*][*])([*][*])[S-2]1
- H2O (WATER; mnx:WATER), H2O, charge 0, SMILES [H]O[H]

The same reaction in each source database:
- KEGG: dTDP-4-amino-4,6-dideoxy-D-glucose + Reduced ferredoxin + Oxygen <=> dTDP-4-hydroxyamino-4,6-dideoxy-alpha-D-glucose + Oxidized ferredoxin + H2O

Names: dTDP-4-amino-4,6-dideoxy-D-glucose:reduced-ferredoxin:oxygen oxidoreductase
EC numbers: 1.14.15.-
Source identifiers: KEGG R11468
MetaNetX MNXR114763
